Il2rg+Il9r
Organism: Mus musculus

Ligands in cell-cell communication lists:
- Il9 (Interleukin-9): listed by LIANA mouse consensus